EC 1.8.4.3: glutathione-CoA-glutathione transhydrogenase (BRENDA)
Synonyms: glutathione coenzyme A-glutathione transhydrogenase, glutathione-coenzyme A glutathione disulfide transhydrogenase, glutathione:coenzyme A-glutathione transhydrogenase, transhydrogenase, glutathione-coenzyme A glutathione disulfide
KEGG pathways: Cysteine and methionine metabolism; Glutathione metabolism

Chang, S.H.; Wilken, D.R. Participation of the unsymmetrical disulfide of coenzyme A and glutathione in an enzymatic sulfhydryl-disulfide interchange (1966), J. Biol. Chem., 241, 4251-4260.
Organisms: Bos taurus, Rattus norvegicus
Natural substrates and products: CoA-glutathione + GSH <=> CoA + GSSG [Rattus norvegicus, Bos taurus]
Substrates and products: cysteine-glutathione + GSH -> cysteine + GSSG [Rattus norvegicus, Bos taurus]; possible functions: 1. salvage of the coenzyme form of pantothenic acid which might be lost to the cell as CoA-glutathione, 2. maintenance of the free CoA-SH at cellular level [Rattus norvegicus, Bos taurus]; catalyzes GSH-GSSG exchange reaction [Rattus norvegicus, Bos taurus]; pantetheine-glutathione + GSH -> pantetheine + GSSG [Bos taurus]; thiolethanolamine-glutathione + GSH -> thioethanolamine + GSSG [Bos taurus]
KM: 0.045 mM for CoA-glutathione [Bos taurus]; 0.33 mM for GSH [Bos taurus]
Specific activity: 0.513 µmol/min/mg [Bos taurus]
Source tissue: brain [Rattus norvegicus]; heart (low activity) [Rattus norvegicus]; kidney [Rattus norvegicus, Bos taurus]; liver [Rattus norvegicus]; lung [Rattus norvegicus]; muscle [Rattus norvegicus]; pancreas [Rattus norvegicus]
Molecular weight: 120000 Da (gel filtration) [Bos taurus]
pH optimum: 8.2 [Bos taurus]
pH range: 7-9 (pH 7: about 30% of activity maximum, pH 9: about 75% of activity maximum) [Bos taurus]
Temperature optimum: 25 °C (assay at) [Rattus norvegicus, Bos taurus]
Stability: inactivation during storage is largely reversed by glutathione [Bos taurus]
Storage: -12°C, 6 weeks, stable [Bos taurus]; -12°C, 7 months, 70% loss of activity [Bos taurus]

Dyar, R.E.; Wilken, D.R. Rat liver levels of coenzyme A-glutathione and of enzymes in its metabolism (1972), Arch. Biochem. Biophys., 153, 619-626.
Organisms: Rattus norvegicus
Substrates and products: CoA-glutathione + GSH <=> CoA + GSSG
Specific activity: 12000 µmol/min/mg (transhydrogenase of normal rat); 13300 µmol/min/mg (transhydrogenase of diabetic rat)
Source tissue: liver